Organism: Pseudomonas aeruginosa PAO1
Source: PAMDB

## Proteins
Beta-lactamase (ampC, PA4110)

## Metabolites
Water

Pathway: Penicillin and cephalosporin biosynthesis (pae00311)